Glutathione
Ctenopharyngodon idella, Comparative Toxicogenomics Database, MeSH D005978

Effects on cell and tissue processes:
- [Folic Acid affects glutathione biosynthetic process] which affects the abundance of Glutathione, in Intestines (PMID 26968494)
- [Folic Acid affects glutathione metabolic process] which affects the abundance of Glutathione, in Gills (PMID 26381932)
- Resveratrol inhibits the reaction [[tetrachloroisophthalonitrile affects glutathione metabolic process] which results in decreased abundance of Glutathione], in Kidney, Cell Line (PMID 33186708)
- [tetrachloroisophthalonitrile affects glutathione metabolic process] which results in decreased abundance of Glutathione, in Kidney, Cell Line (PMID 33186708)
